EphrinA-EPHA pathway

Organism: Homo sapiens
Source: NCI-Nature Pathway Interaction Database ephrina_ephapathway

Steps (the source gives no order):

Step 1.
Inputs: Ephrin A5 (EFNA5)
Takes place in: integral to membrane

Step 2.
Inputs: EPHA2
Takes place in: integral to membrane

Step 3.
Inputs: EPHA3-4-5-6-7
Takes place in: integral to membrane
Where:
  EPHA3-4-5-6-7 = any of EPHA7, EPHA6, EPHA5, EPHA3, EPHA4

Step 4.
Inputs: EPHA8
Takes place in: integral to membrane

Members (8): EFNA5, EPHA2, EPHA3, EPHA4, EPHA5, EPHA6, EPHA7, EPHA8